flumethrin
Musca domestica, Comparative Toxicogenomics Database, MeSH C041392

Interactions in context:
- PARA gene mutant form results in decreased susceptibility to flumethrin (PMID 29183579)
